Imexon (USAN/INN)
KEGG drug D08932

## Properties
  Formula: C4H5N3O
  Exact mass: 111.0433
  Mol weight: 111.102

## Efficacy
  Antineoplastic

## Comment
  Cancer chemotherapy

## Cross-references
  CAS: 59643-91-3
  PubChem: 96025615
  ChEMBL: CHEMBL146428
  LigandBox: D08932
  NIKKAJI: J10.914B
